Pathway figure: Salvianolic Acid C Protects against Cisplatin-Induced Acute Kidney Injury through Attenuation of Inflammation, Oxidative Stress and Apoptotic Effects and Activation of the CaMKK–AMPK–Sirt1-Associated Signaling Pathway in Mouse Models
Paper: Salvianolic Acid C Protects against Cisplatin-Induced Acute Kidney Injury through Attenuation of Inflammation, Oxidative Stress and Apoptotic Effects and Activation of the CaMKK–AMPK–Sirt1-Associated Signaling Pathway in Mouse Models. Liang-Hsuan Chien, et al. Antioxidants (Basel). 2021 Oct;10(10):1620. PMC8533075, F10
Automatic matches of the figure's words to Homo sapiens gene names (unchecked): GPX3, UNK, TLR4, SIRT1, BAX

Caption: A scheme displaying the protective effect of SAC against cisplatin-associated renal injury. The green arrows indicate an increase. The blue arrows indicate a decrease. ROS: reactive oxygen species; MAPK: mitogen-activated protein kinase; JNK: C-jun NH2-terminal kinase; ERK: extracellular-signal-regulated kinase; ARE: antioxidant response element; AP-1: activator protein 1; NF-κB: nuclear factor of κB; HO-1: heme oxygenase 1; SOD1: Cu/Zn superoxide dismutase; GPx3: glutathione peroxidases 3; Nrf2: nuclear-factor-erythroid-2-related factor 2; TLR-4: toll-like receptor 4; IκB: inhibitor of the nuclear factor kappa B; CaMKK: calcium/calmodulin-dependent protein kinase kinase; AMPK: 5’-adenosine-monophosphate-activated protein kinase; Sirt1: Sirtuin-1; iNOS: inducible nitric oxide synthase; COX-2: cyclooxygenase-2; p53: tumor protein p53; Bax: Bcl-2-associated X; Bcl-2: B-cell lymphoma 2; TNF-α: tumor necrosis factor-α; IL-1ß: interleukin-1β; IL-6: interleukin-6.
